fumonisin B2
Sus scrofa, Comparative Toxicogenomics Database, MeSH C056934

Effects on cell and tissue processes:
- [fumonisin B3 co-treated with fumonisin B2 co-treated with fumonisin B1] results in decreased cellular metabolic process, in Intestines, Epithelial Cells, Cell Line (PMID 37955343)
- Resveratrol inhibits the reaction [[fumonisin B3 co-treated with fumonisin B2 co-treated with fumonisin B1] results in decreased cellular metabolic process], in Intestines, Epithelial Cells, Cell Line (PMID 37955343)
